Caption: NBS N -bromosuccinimide, NMO N -methylmorpholine-N-oxide, TMS trimethylsilyl.
Paper: Strategies for the synthesis of the novel antitumor agent peloruside A. David R Williams, et al. Curr Opin Drug Discov Devel. ;11(2):251-271. PMC2693484, S20
Pathway figure: Strategies for the synthesis of the novel antitumor agent peloruside A
